Reaction: NADH (MNXM10) + 2-sulfomethyl-L-thioproline (MNXM5452) = sulfoethylcysteine (MNXM5937) + NAD(+) (MNXM8)
Mass and charge balanced.
Compounds:
- NADH (MNXM10; chebi:57945), C21H27N7O14P2, charge -2, SMILES NC(=O)C1=CN([C@@H]2O[C@H](COP(=O)([O-])OP(=O)([O-])OC[C@H]3O[C@@H](N4C=NC5=C4N=CN=C5N)[C@H](O)[C@@H]3O)[C@@H](O)[C@H]2O)C=CC1
- 2-sulfomethyl-L-thioproline (MNXM5452; chebi:73964), C5H9NO5S2, charge 0, SMILES O=C(O)[C@@H]1CSC(CS(=O)(=O)O)N1
- sulfoethylcysteine (MNXM5937; metacycM:CPD-467), C5H10NO5S2, charge -1, SMILES [NH3+][C@@H](CSCCS(=O)(=O)[O-])C(=O)[O-]
- NAD(+) (MNXM8; chebi:57540), C21H26N7O14P2, charge -1, SMILES NC(=O)C1=CC=C[N+]([C@@H]2O[C@H](COP(=O)([O-])OP(=O)([O-])OC[C@H]3O[C@@H](N4C=NC5=C4N=CN=C5N)[C@H](O)[C@@H]3O)[C@@H](O)[C@H]2O)=C1

The same reaction in each source database:
- BiGG: Nicotinamide adenine dinucleotide + Sulfoethylcysteine = H+ + Nicotinamide adenine dinucleotide - reduced + 2-(sulfomethyl)thiazolidine-4-carboxylic acid
- ModelSEED: NADH + H+ + 2-(sulfomethyl)thiazolidine-4-carboxylic acid = NAD + sulfoethylcysteine

Names: sulfoethylcysteine synthase; SECS

Source identifiers: BiGG SECS, ModelSEED rxn10598
MetaNetX MNXR104308
